Caption: (A) In plants, IRE1A and IRE1B have a luminal domain and cytosolic kinase and RNase domains. By similarity with yeast and metazoans, it has been proposed that the interaction between BiP and the luminal domain of IRE1 may keep the lattes in an inactive monomeric state. Upon the accumulation of unfolded proteins, BIP dissociates from IRE1, leading to IRE1 homodimerization and auto-transphosphorylation as well as promoting activation of the RNase domain. In plants, the RNase domain catalyzes two processes: the unconventional splicing of bZIP60 mRNA producing the translation of an active TF, bZIP60 (pathway 1), and the selective degradation of mRNAs (RIDD) (pathway 2), which has been associated with autophagy. If the IRE1-kinase domain phosphorylates other functional substrates besides itself has not been yet establish (pathway 3). The recent identification of IRE1C (pathway 4), which lacks the luminal domain, raises questions about its mechanism of activation and its functional implication in the response to stressors (). (B) The activation of bZIP28 is mediated by its interaction with BiP (pathway 1). An accumulation of unfolded proteins causes the dissociation of BiP from the bZIP28 luminal domain leading to its Golgi translocation. Once in the Golgi, bZIP28 is cleaved first by unknown protease(s), possibly by S1P, and then by S2P. This process releases the active TF from the membrane anchor for nuclear translocation. Although the activation mechanism of bZIP17 may be similar to bZIP28 (pathway 2), the interacting proteins that retain bZIP17 in the ER under normal conditions has not been described yet. CT, cytoplasm; LM, ER lumen; N, nucleus.
Paper: Functional diversification of ER stress responses in Arabidopsis. Noelia Pastor-Cantizano, et al. Trends Biochem Sci. ;45(2):123-136. PMC6980780, F1
Pathway figure: Activation of the ER stress sensors in plants
